smg
Escherichia coli K-12 MG1655, RegulonDB 14.5

Location: 3431991-3432464, reverse strand
Promoter sequences: the transcription start is the capital letter

Genes in order:
1. smg (b3284): DUF494 domain-containing protein Smg

Transcription units:
- smg; activated by GlaR. Unrated evidence, PMID 15716138.
